TRIM52 (Homo sapiens): relations recorded in Comparative Toxicogenomics Database

TRIM52 is affected by 17beta-hydroxy-5alpha-androstan-3-one [PMID 29581250]; 2,2',5,5'-tetrachlorobiphenyl [PMID 36804509]; 2-methylcholine [PMID 21179406]; Selenium [PMID 19244175]; benzo[a]pyrene [PMID 20106945, 21632981]; cyclosporin A [PMID 20106945, 25562108]; doxorubicin [PMID 29803840]; leflunomide [PMID 28988120]; methylisothiazolinone [PMID 31629900]; quercetin [PMID 21632981]; temozolomide [PMID 31758290]; trichostatin A [PMID 28542535].